RNA15 (SGD:S000003012)
Organism: Saccharomyces cerevisiae S288C
Type: Gene Ontology causal activity model

Annotated activities:
- RNA15 has mRNA binding [direct assay: PMID 17684230]
- RNA15 acts in mRNA processing [direct assay: PMID 11344258]
Other statements:
- RNA15 (part of mRNA cleavage stimulating factor complex) [physical interaction: PMID 11344258]